A compound

Properties:
Formula: C14H12O3S2
Exact mass: 292.0228
Mol weight: 292.38

Reactions:
5-(3,4-Diacetoxybut-1-ynyl)-2,2'-bithiophene + H2O <=> this compound + Acetate (R04525, EC 3.1.1.66)

The compound described above: 5-(3-Hydroxy-4-acetoxybut-1-ynyl)-2,2'-bithiophene
KEGG compound C04711

Cross-references:
PubChem: 7283
ChEBI: 17229
J-GLOBAL: J410.281I
